A biochemical reaction

Equation
3-Phospho-D-glycerate + H2O <=> D-Glycerate + Orthophosphate

Compounds
* H2O (C00001, H2O)
* Orthophosphate (C00009, H3PO4)
* 3-Phospho-D-glycerate (C00197, C3H7O7P)
* D-Glycerate (C00258, C3H6O4)

Substrate-product pairs
* 3-Phospho-D-glycerate / D-Glycerate (RC00017)

Pathways
* Glycine, serine and threonine metabolism (map00260)
* Metabolic pathways (map01100)

The reaction described above: D-glycerate-3-phosphate phosphohydrolase
KEGG reaction R01511

Enzymes
* 3-phosphoglycerate phosphatase (EC 3.1.3.38)

Cross-references
* RHEA: 12415
